# hypothetical protein (PA4286)

Organism: Pseudomonas aeruginosa PAO1
Location: Unknown
General function: cellular protein modification process

## Gene Ontology
Process: cellular protein modification process